Relations of Homo sapiens LILRB1 in Comparative Toxicogenomics Database, through Pathway Commons

LILRB1 is affected by (+)-catechin [PMID 24763279]; 2,3,7,8-tetrachlorodibenzodioxine [PMID 20106945, 21632981]; Arsenic [PMID 25304211]; Arsenic Trioxide [PMID 22072212, 27829220]; S-(1,2-dichlorovinyl)-L-cysteine [PMID 35811015]; Vincristine [PMID 23649840]; Zinc deficiency [PMID 22171008]; aflatoxin B1 [PMID 20106945, 21632981, 27153756]; benzo[a]pyrene [PMID 21632981, 27901495]; benzo[e]pyrene [PMID 30157460]; cobalt dichloride [PMID 23052192]; crocidolite asbestos [PMID 29523930]; ethyl methanesulfonate [PMID 23649840]; hydrogen peroxide [PMID 21179406]; levonorgestrel [PMID 19074003]; lipopolysaccharide [PMID 35811015]; methapyrilene [PMID 30157460]; methotrexate [PMID 17400583]; methyl methanesulfonate [PMID 23649840]; nickel atom [PMID 23195993, 24768652, 25583101]; ozone [PMID 23033980]; sodium dichromate [PMID 17685462]; testosterone undecanoate [PMID 19074003]; valproic acid [PMID 29154799].